Pathway figure: Assay for defining the immunostimulatory potential of different RNAs
Paper: ATP hydrolysis by the viral RNA sensor RIG-I prevents unintentional recognition of self-RNA. Charlotte Lässig, et al. eLife. 2015;4:e10859. PMC4733034, F2
Candidate Homo sapiens genes, from OCR of the figure and alias matching: IRF3, IRF7, IRF9

Caption: (A) Endogenous RLRs in HEK 293T ISRE-FF/RFP cells (stably express firefly luciferase (FF) and RFP under control of an interferon stimulated response element (ISRE) promoter) induce a downstream signaling cascade upon binding to transfected RNA. Subsequent interferon (IFN) expression results in activation of the STAT signaling pathway which in return induces ISRE promoter driven expression of FF luciferase.DOI: http://dx.doi.org/10.7554/eLife.10859.008
